hsa-miR-503-5p
Homo sapiens, miRTarBase

Content: experimentally tested microRNA to target interactions; genes are those of the organism named

Repressed targets with strong evidence (34):
- CCNE2 (cyclin E2): Luciferase reporter assay; PMID 19956200
- IGF1R (insulin like growth factor 1 receptor): Luciferase reporter assay, qRT-PCR, Western blot (site GUACAGAAAAAAAAAAGCUGCUA); Immunohistochemistry, Luciferase reporter assay, qRT-PCR, Western blot; Luciferase reporter assay, qRT-PCR, Western blot (site AAAAGCUGCUA, AAAAGCAAAUA); PMID 24378652, 24931256, 27366090
- IKBKB (inhibitor of nuclear factor kappa B kinase subunit beta): Immunohistochemistry, In situ hybridization, Luciferase reporter assay, qRT-PCR, Western blot (site UCUUUUUAUUUCACUGCUGCUAA); PMID 24550137
- AGO1 (argonaute RISC component 1): Luciferase reporter assay; Luciferase reporter assay, Other; PMID 19956200
- WEE1 (WEE1 G2 checkpoint kinase): Luciferase reporter assay; PMID 19956200
- FBXW7 (F-box and WD repeat domain containing 7): Luciferase reporter assay, Western blot (site GCCAAACTTATTTATGCTGCTAA, GCCAAACTTATTTATGGTGCAAA); PMID 25269767
- ARHGEF19 (Rho guanine nucleotide exchange factor 19): Luciferase reporter assay, Western blot, qRT-PCR (site TTCCTCACCTCTTCTCGCTGCTGGTGG); PMID 24405610
- TNFRSF11A (TNF receptor superfamily member 11a): Luciferase reporter assay, Microarray, Northern blot, qRT-PCR, Western blot (site GCTGTTCGCGCTGCTG); PMID 23821519
- WNT3A (Wnt family member 3A): Luciferase reporter assay, Western blotting, qRT-PCR (site AAACTAGCGGCCGCTAGTAATGTTATATCTGATT GCTGCTA TT); PMID 36555553
- CHEK1 (checkpoint kinase 1): Luciferase reporter assay; Immunohistochemistry, Luciferase reporter assay, qRT-PCR, Western blot (site 5'uccuggugaauauagUGCUGCUa3'); PMID 19956200, 26867682
- CDC14A (cell division cycle 14A): Luciferase reporter assay; PMID 19956200
- E2F3 (E2F transcription factor 3): Luciferase reporter assay, Western blot; PMID 26722476
- VEGFA (vascular endothelial growth factor A): Luciferase reporter assay; PMID 23352645
- FANCA (FA complementation group A): LacZ reporter assay, qRT-PCR; PMID 24486548
- BCL2 (BCL2 apoptosis regulator): Flow, Luciferase reporter assay, qRT-PCR, Western blot; Immunohistochemistry, Luciferase reporter assay, qRT-PCR, Western blot; Immunoprecipitaion, Luciferase reporter assay, qRT-PCR, Western blot (site ugGAAUAUCCAAUCCUGUGCUGCUa); Flow, Luciferase reporter assay, qRT-PCR, Western blot, Immunohistochemistry (site AAUAUCCAAUCCUGUGCUGCUAU); PMID 23856992, 24931256, 28343379, 33262626
- CCNF (cyclin F): Luciferase reporter assay; PMID 19956200
- CCND1 (cyclin D1): Luciferase reporter assay, qRT-PCR, Western blot; Luciferase reporter assay; Immunohistochemistry, Luciferase reporter assay, Northern blot, qRT-PCR, Western blot (site uccauuuucuuauugcgcugcua, ucuuucacauuguuu--gcugcuau); Luciferase reporter assay, qRT-PCR, Western blot, Other, Immunohistochemistry, Northern blot, PAR-CLIP (site AUUGUU); PMID 19538740, 19956200, 23731275, 31822509
- SMURF1 (SMAD specific E3 ubiquitin protein ligase 1): Luciferase reporter assay, Western blotting, qRT-PCR, Flow cytometry, ELISA (site UAGCAGCGGGAACAGUUCUGCAG); PMID 33872218
- CDC25A (cell division cycle 25A): Luciferase reporter assay; PMID 19956200
- SMURF2 (SMAD specific E3 ubiquitin protein ligase 2): Luciferase reporter assay, Western blotting, qRT-PCR, Flow cytometry, ELISA (site UAGCAGCGGGAACAGUUCUGCAG); PMID 33872218
- FGF2 (fibroblast growth factor 2): Luciferase reporter assay; Immunohistochemistry, Luciferase reporter assay, Microarray, Northern blot, qRT-PCR; PMID 23352645, 23263626
- CCNE1 (cyclin E1): Luciferase reporter assay; PMID 19956200
- SIRT4 (sirtuin 4): Luciferase reporter assay, Western blotting, qRT-PCR (site CUUUCCUUUGGGUCCCGCUGCUA); PMID 37664468
- CCND3 (cyclin D3): Flow, qRT-PCR, Western blot; PMID 23967867
- CDKN1A (cyclin dependent kinase inhibitor 1A): Luciferase reporter assay; PMID 19956200
- SMAD7 (SMAD family member 7): PAR-CLIP, luciferasereporterassay, qrt-pcr, westernblotting (site UAGCAGCGGGAACAGUUCUGCAG); PAR-CLIP, luciferasereporterassay, qrt-pcr, westernblotting (site ACUUCAAACUACUUUGCUGCUAA); PMID 33872218, 32648079
- CD40 (CD40 molecule): Luciferase reporter assay (site GTCGTCGTCGTGGTCCGAGA); PMID 22429276
- ANLN (anillin, actin binding protein): Luciferase reporter assay; PMID 19956200
- ATF6 (activating transcription factor 6): Luciferase reporter assay; PMID 19956200
- FGFR1 (fibroblast growth factor receptor 1): Immunohistochemistry, Luciferase reporter assay, Microarray, Northern blot, qRT-PCR; PMID 23263626
- PIK3R1 (phosphoinositide-3-kinase regulatory subunit 1): Immunohistochemistry, In situ hybridization, Luciferase reporter assay, qRT-PCR, Western blot (site UUAGCUGCCCAGGAUGCUGCUAU, UUAGCUGCCCAGGAUGCUGGAUU); PMID 24550137
- PART1 (prostate androgen-regulated transcript 1): Luciferase reporter assay, Western blotting, qRT-PCR; PMID 33116583
- MYB (MYB proto-oncogene, transcription factor): Luciferase reporter assay, qRT-PCR, Western blot; PMID 26768615
- FGF8 (fibroblast growth factor 8): Luciferase reporter assay, qRT-PCR, Western blot (site GAUGAGCUGUG----CGCUGCUC); PMID 24464787

Weak evidence from CLASH, PMID 23622248 (43):
- MT1E (metallothionein 1E)
- DCLRE1A (DNA cross-link repair 1A)
- PIK3R4 (phosphoinositide-3-kinase regulatory subunit 4)
- RPL18A (ribosomal protein L18a)
- DLST (dihydrolipoamide S-succinyltransferase)
- B4GALT5 (beta-1,4-galactosyltransferase 5)
- MRGBP (MRG domain binding protein)
- ATP6V1B2 (ATPase H+ transporting V1 subunit B2)
- HEXIM1 (HEXIM P-TEFb complex subunit 1)
- SPNS1 (SPNS lysolipid transporter 1, lysophospholipid)
- HNRNPK (heterogeneous nuclear ribonucleoprotein K)
- MTPN (myotrophin)
- DHFR (dihydrofolate reductase)
- TOMM20 (translocase of outer mitochondrial membrane 20)
- CTSA (cathepsin A)
- HDGF (heparin binding growth factor)
- FARSA (phenylalanyl-tRNA synthetase subunit alpha)
- RCC1L (RCC1 like)
- CLTC (clathrin heavy chain)
- RPL23 (ribosomal protein L23)
- LIX1L (limb and CNS expressed 1 like)
- MRPL10 (mitochondrial ribosomal protein L10)
- UBFD1 (ubiquitin family domain containing 1)
- SIAH2 (siah E3 ubiquitin protein ligase 2)
- CMTM4 (CKLF like MARVEL transmembrane domain containing 4)
- TUT1 (terminal uridylyl transferase 1, U6 snRNA-specific)
- AHSA1 (activator of HSP90 ATPase activity 1)
- MATCAP1 (microtubule associated tyrosine carboxypeptidase 1)
- RPS6KA3 (ribosomal protein S6 kinase A3)
- UHMK1 (U2AF homology motif kinase 1)
- CDK12 (cyclin dependent kinase 12)
- RPL15 (ribosomal protein L15)
- IVD (isovaleryl-CoA dehydrogenase)
- NUCKS1 (nuclear casein kinase and cyclin dependent kinase substrate 1)
- SF3B3 (splicing factor 3b subunit 3)
- CTSD (cathepsin D)
- CUZD1 (CUB and zona pellucida like domains 1)
- SBF1 (SET binding factor 1)
- CCNG2 (cyclin G2)
- KIAA1671 (KIAA1671)
- MRPS23 (mitochondrial ribosomal protein S23)
- MCM7 (minichromosome maintenance complex component 7)
- RPS5 (ribosomal protein S5)

Weak evidence from HITS-CLIP, PMID 22927820 (1):
- CASK (calcium/calmodulin dependent serine protein kinase)

Weak evidence from HITS-CLIP, PMID 23313552 (5):
- HNRNPA1L2 (heterogeneous nuclear ribonucleoprotein A1 like 2)
- PPP1R11 (protein phosphatase 1 regulatory inhibitor subunit 11)
- OCRL (OCRL inositol polyphosphate-5-phosphatase)
- HNRNPA1 (heterogeneous nuclear ribonucleoprotein A1)
- NT5DC3 (5'-nucleotidase domain containing 3)

Weak evidence from HITS-CLIP, PMID 23706177 (3):
- DCAF17 (DDB1 and CUL4 associated factor 17)
- GLP2R (glucagon like peptide 2 receptor)
- RS1 (retinoschisin 1)

Weak evidence from HITS-CLIP, PMID 23824327 (6):
ANK3, CUL3, EPOR, SLC33A1, SMAD2, TRAK1

Weak evidence from PAR-CLIP, HITS-CLIP, PMID 21572407 (3):
UBR3, KPNA3, RNF149

Weak evidence from PAR-CLIP, PMID 20371350 (24):
- GREM2 (gremlin 2, DAN family BMP antagonist)
- SLC25A12 (solute carrier family 25 member 12)
- SKI (SKI proto-oncogene)
- CCNT1 (cyclin T1)
- TRMT9B (tRNA methyltransferase 9B (putative))
- WNK3 (WNK lysine deficient protein kinase 3)
- RAPH1 (Ras association (RalGDS/AF-6) and pleckstrin homology domains 1)
- RIF1 (replication timing regulatory factor 1)
- MAP3K7 (mitogen-activated protein kinase kinase kinase 7)
- RAB3IP (RAB3A interacting protein)
- LANCL1 (LanC like glutathione S-transferase 1)
- FOXK1 (forkhead box K1)
- DLGAP3 (DLG associated protein 3)
- CBX2 (chromobox 2)
- XKR7 (XK related 7)
- MTMR3 (myotubularin related protein 3)
- SETD1B (SET domain containing 1B, histone lysine methyltransferase)
- LARP1 (La ribonucleoprotein 1, translational regulator)
- ZNF282 (zinc finger protein 282)
- PPM1A (protein phosphatase, Mg2+/Mn2+ dependent 1A)
- CAPZA2 (capping actin protein of muscle Z-line subunit alpha 2)
- SCAMP4 (secretory carrier membrane protein 4)
- KIF5B (kinesin family member 5B)
- N4BP1 (NEDD4 binding protein 1)

Weak evidence from PAR-CLIP, PMID 21572407 (56):
EXT1, ATP5MC3, CCDC83, RTN4, CRK, CDC42SE2, MAP4K2, ZNF704, PRDM4, JARID2, TAOK1, GSG1, SZRD1, BTN3A3, LURAP1L, CD2AP, SALL1, ACTR2, CA8, RNF41, DNAJC10, ZNF449, KANK1, CREBL2, RALGAPB,
YRDC, CNKSR3, WIPI2, CTDSPL, HCFC2, ZBTB44, UGT2B4, CDK17, GNAT1, DDHD2, PISD, USP48, ASH1L, CBX4, PTPRD, CANX, PNRC2, PRSS21, PAPOLG, RECK, PPP2R5C, PLEKHA1, CCND2, CNNM2, CYP26B1,
CACUL1, DECR1, GPR27, FAM229B, DMTF1, OSCAR

Weak evidence from PAR-CLIP, PMID 22012620 (2):
- EFNB2 (ephrin B2)
- SNTB2 (syntrophin beta 2)

Weak evidence from PAR-CLIP, PMID 22100165 (4):
ASCC1, LRWD1, TLL1, ZNRF3

Weak evidence from PAR-CLIP, PMID 23446348 (25):
- ATAD5 (ATPase family AAA domain containing 5)
- C1orf21 (chromosome 1 open reading frame 21)
- DCAF10 (DDB1 and CUL4 associated factor 10)
- DYNLL2 (dynein light chain LC8-type 2)
- KIF23 (kinesin family member 23)
- MYO5A (myosin VA)
- NNT (nicotinamide nucleotide transhydrogenase)
- NUFIP2 (nuclear FMR1 interacting protein 2)
- NUP50 (nucleoporin 50)
- PHKA1 (phosphorylase kinase regulatory subunit alpha 1)
- PI4K2B (phosphatidylinositol 4-kinase type 2 beta)
- PLAG1 (PLAG1 zinc finger)
- PSAT1 (phosphoserine aminotransferase 1)
- SBNO1 (strawberry notch homolog 1)
- SESTD1 (SEC14 and spectrin domain containing 1)
- SLC2A3 (solute carrier family 2 member 3)
- SPRED1 (sprouty related EVH1 domain containing 1)
- TMEM100 (transmembrane protein 100)
- TMEM245 (transmembrane protein 245)
- TRIM35 (tripartite motif containing 35)
- YTHDC1 (YTH N6-methyladenosine RNA binding protein C1)
- ZFHX4 (zinc finger homeobox 4)
- ZNF620 (zinc finger protein 620)
- ZNF691 (zinc finger protein 691)
- ZNRF2 (zinc and ring finger 2)

Weak evidence from PAR-CLIP, PMID 23592263 (20):
- SEC24A (SEC24 homolog A, COPII component)
- ZBTB34 (zinc finger and BTB domain containing 34)
- CERK (ceramide kinase)
- CREBRF (CREB3 regulatory factor)
- NAPG (NSF attachment protein gamma)
- PRKAR2A (protein kinase cAMP-dependent type II regulatory subunit alpha)
- CHAC1 (ChaC glutathione specific gamma-glutamylcyclotransferase 1)
- TFAP2A (transcription factor AP-2 alpha)
- REL (REL proto-oncogene, NF-kB subunit)
- SOCS5 (suppressor of cytokine signaling 5)
- NR6A1 (nuclear receptor subfamily 6 group A member 1)
- TSC22D2 (TSC22 domain family member 2)
- DNAH17 (dynein axonemal heavy chain 17)
- TXNDC5 (thioredoxin domain containing 5)
- PNPLA6 (patatin like domain 6, lysophospholipase)
- ACTR3B (actin related protein 3B)
- AKT3 (AKT serine/threonine kinase 3)
- BZW1 (basic leucine zipper and W2 domains 1)
- ZNF367 (zinc finger protein 367)
- EIF4H (eukaryotic translation initiation factor 4H)

Weak evidence from PAR-CLIP, PMID 24398324 (18):
- SREK1 (splicing regulatory glutamic acid and lysine rich protein 1)
- L2HGDH (L-2-hydroxyglutarate dehydrogenase)
- USP53 (ubiquitin specific peptidase 53)
- UBN2 (ubinuclein 2)
- ZNF622 (zinc finger protein 622)
- MOB4 (MOB family member 4, phocein)
- TLK1 (tousled like kinase 1)
- ORC4 (origin recognition complex subunit 4)
- SRPRA (SRP receptor subunit alpha)
- COXFA4P1 (COXFA4 pseudogene 1)
- ZMAT3 (zinc finger matrin-type 3)
- HSPE1-MOB4 (HSPE1-MOB4 readthrough)
- DDX3X (DEAD-box helicase 3 X-linked)
- CDC37L1 (cell division cycle 37 like 1, HSP90 cochaperone)
- ODF2L (outer dense fiber of sperm tails 2 like)
- SNRPB2 (small nuclear ribonucleoprotein polypeptide B2)
- CDCA4 (cell division cycle associated 4)
- DCTN5 (dynactin subunit 5)

Weak evidence from PAR-CLIP, PMID 26701625 (10):
- MIDEAS (mitotic deacetylase associated SANT domain protein)
- NPLOC4 (NPL4 homolog, ubiquitin recognition factor)
- HSPA8 (heat shock protein family A (Hsp70) member 8)
- COL1A1 (collagen type I alpha 1 chain)
- SEC61A1 (SEC61 translocon subunit alpha 1)
- AP2B1 (adaptor related protein complex 2 subunit beta 1)
- FBXL18 (F-box and leucine rich repeat protein 18)
- TRAPPC10 (trafficking protein particle complex subunit 10)
- BCL2L12 (BCL2 like 12)
- SEC16A (SEC16 homolog A, endoplasmic reticulum export factor)

Weak evidence from PAR-CLIP, PMID 27292025 (2):
VOPP1, RFK
